MNXR132172: reaction in the MetaNetX namespace

Reaction: GDP (MNXM1103285) + alpha-L-fucose (MNXM1364298) + H(+) (MNXM1) = GDP-beta-L-fucose (MNXM1364176) + H2O (WATER)
Mass and charge balanced.
EC numbers: 3.6.1

The same reaction in each source database:
- SABIO-RK 13612: H2O + GDP-beta-L-fucose = GDP + alpha-L-Fucose
